Type: synthetic organic

Targets:
1. fibroblast growth factor receptor 1 [FGFR1] (inhibitor, inhibition; pIC50 5.5; human; PMID 16891463)
2. fms related receptor tyrosine kinase 1 [FLT1] (inhibitor, inhibition; pIC50 8.7; human; PMID 16891463)
3. kinase insert domain receptor [KDR] (inhibitor, inhibition; pIC50 7.3; human; PMID 16891463)
4. kinase insert domain receptor [KDR] (inhibitor, inhibition; pKd 8.6; human; PMID 22037378)
5. KIT proto-oncogene, receptor tyrosine kinase [KIT] (inhibitor, inhibition; pIC50 7.8; human; PMID 16891463)
6. platelet derived growth factor receptor beta [PDGFRB] (inhibitor, inhibition; pIC50 8.4; human; PMID 16891463)

Ligand: SU-14813